Kinase or kinase group: GSK-3 alpha
Species: Homo sapiens
Database: Phospho.ELM

Substrates and sites (4):
- CCNE1 (cyclin E1): T395 RASPLPSGLLTPPQSGKKQSS; PMID 14536078
- JUN (Jun proto-oncogene, AP-1 transcription factor subunit): T239 PQTVPEMPGETPPLSPIDMES; S243 PEMPGETPPLSPIDMESQERI; PMID 1956339, 1846781
- MYC (MYC proto-oncogene, bHLH transcription factor): T58 DIWKKFELLPTPPLSPSRRSG; PMID 14563837
- NIFK (nucleolar protein interacting with the FHA domain of MKI67): S230 TLDTPEKTVDSQGPTPVCTPT; T234 PEKTVDSQGPTPVCTPTFLER; PMID 16244663
